Pathway figure: Fubaiju protected ARPE-19 cells oxidative damage by activating PI3K/Akt mediated Nrf2/HO-1 signaling pathway
Paper: Protective Effect of Chrysanthemum morifolium cv. Fubaiju Hot-Water Extracts Against ARPE-19 Cell Oxidative Damage by Activating PI3K/Akt-Mediated Nrf2/HO-1 Signaling Pathway. Yiming Hao, et al. Front Nutr. 2021;8:648973. PMC8058381, F7
Automatic matches of the figure's words to Homo sapiens gene names (unchecked): BAX, GCLC, NQO1
